Up Regulation, Unsaturated fatty acid leads to Perturbation of cholesterol
Key event relationship 1372, AOP-Wiki
Upstream event: Up Regulation, Unsaturated fatty acid
Downstream event: Perturbation of cholesterol

Part of:
- Perturbation of cholesterol and glutathione homeostasis leading to hepatotoxicity: Integrated multi-OMICS approach for building AOP (AOP 209)